MNXR165644: phospholipid:diacylglycerol acyltransferase

Reaction: a 1,2-diacyl-sn-glycerol + a glycerophospholipid = a triacyl-sn-glycerol + a monoacylglycerophospholipid
Not balanced or not checked.
EC numbers: 2.3.1.158 (phospholipid:diacylglycerol acyltransferase)

The same reaction in each source database:
- Rhea 14057: a glycerophospholipid + a 1,2-diacyl-sn-glycerol = a monoacylglycerophospholipid + a triacyl-sn-glycerol
